Ifng (MGI:MGI:107656)
GO-CAM causal activity model. Organism: Mus musculus.

Annotated activities:
- Ifng has cytokine activity [direct assay: PMID 11027433]
- Ifng acts causally upstream of or within positive regulation of interleukin-6 production [direct assay: PMID 12925700]
- Ifng acts causally upstream of or within positive regulation of tyrosine phosphorylation of STAT protein [sequence orthology: PMID 16280321]
- Ifng acts causally upstream of or within antigen processing and presentation [direct assay: PMID 15356141]
- Ifng acts causally upstream of or within positive regulation of interleukin-12 production [direct assay: PMID 14568984, PMID 9348310]
- Ifng acts causally upstream of or within humoral immune response [direct assay: PMID 17277142]
- Ifng acts causally upstream of or within negative regulation of myelination [direct assay: PMID 15911877]
- Ifng acts causally upstream of or within positive regulation of chemokine production [mutant phenotype: PMID 12925700]
- Ifng acts causally upstream of or within defense response to Gram-positive bacterium (occurs in natural killer cell; occurs in lung) [mutant phenotype: PMID 30248149]
- Ifng acts causally upstream of or within neutrophil chemotaxis [mutant phenotype: PMID 12925700]
- Ifng acts causally upstream of or within cellular response to lipopolysaccharide [direct assay: PMID 18791161]
- Ifng acts causally upstream of or within positive regulation of DNA-templated transcription [direct assay: PMID 14568984]
- Ifng acts causally upstream of or within neutrophil apoptotic process [mutant phenotype: PMID 12925700]
- Ifng acts causally upstream of or within defense response to protozoan [direct assay: PMID 19050265]
- Ifng acts causally upstream of or within response to virus [sequence orthology: PMID 16280321]
- Ifng acts causally upstream of or within inflammatory cell apoptotic process [mutant phenotype: PMID 11457893]
- Ifng acts causally upstream of or within positive regulation of T cell proliferation [direct assay: PMID 16280321]
- Ifng acts causally upstream of or within defense response to virus [direct assay: PMID 25268627]
- Ifng acts causally upstream of or within adaptive immune response [direct assay: PMID 17277142]
- Ifng acts causally upstream of or within endoplasmic reticulum unfolded protein response [direct assay: PMID 15911877]
- Ifng acts causally upstream of or within T cell receptor signaling pathway [direct assay: PMID 21444916]
- Ifng acts causally upstream of or within positive regulation of peptidyl-serine phosphorylation of STAT protein [sequence orthology: PMID 16280321]
- Ifng acts causally upstream of or within defense response to protozoan (input Toxoplasma gondii RH) [mutant phenotype: PMID 9348310]
- Ifng acts causally upstream of or within positive regulation of interleukin-1 beta production [mutant phenotype: PMID 12925700]
- Ifng acts causally upstream of or within cellular response to interleukin-18 (occurs in T-helper 17 cell) [direct assay: PMID 19666510]
- Ifng acts causally upstream of or within defense response to bacterium [direct assay: PMID 15240719]
- Ifng acts causally upstream of or within positive regulation of transcription by RNA polymerase II [direct assay: PMID 18025219]
- Ifng acts causally upstream of or within negative regulation of osteoclast differentiation (occurs in bone marrow macrophage) [direct assay: PMID 17442941]
- Ifng acts causally upstream of or within regulation of DNA-templated transcription [direct assay: PMID 12050152]
- Ifng acts causally upstream of or within positive regulation of MHC class II biosynthetic process [direct assay: PMID 11027433]
- Ifng acts causally upstream of or within apoptotic process [sequence orthology: GO_REF:0000008]
- Ifng acts causally upstream of or within positive regulation of isotype switching to IgG isotypes [direct assay: PMID 12882831]
- Ifng acts causally upstream of or within positive regulation of nitric oxide biosynthetic process [direct assay: PMID 11168643]
- Ifng acts causally upstream of or within regulation of immune response [direct assay: PMID 12882831]
- Ifng acts causally upstream of or within CD8-positive, alpha-beta T cell differentiation involved in immune response [direct assay: PMID 17277142]
Other statements:
- Ifng (located in external side of plasma membrane) [direct assay: PMID 21606376]
- Ifng (located in extracellular region (part of serum)) [direct assay: PMID 19139201]
- Ifng (located in extracellular region) [direct assay: PMID 17082577]